Compound: 2-Hydroxy-vitamin K
KEGG compound C02793
Also called: 2-Hydroxy-2-methyl-3-phytyl-2,3-dihydronaphthoquinone

[Properties]
  Formula: C31H48O3
  Exact mass: 468.3603
  Mol weight: 468.711

[Reactions]
  2-Hydroxy-vitamin K + Oxidized dithiothreitol <=> Vitamin K1 epoxide + Dithiothreitol (R05830, EC 1.17.4.5)

[Classification]
  Lipids > PR  Prenol lipids > PR02 Quinones and hydroquinones > PR0203 Vitamin K

[Cross-references]
  PubChem: 5744
  NIKKAJI: J2.739.407H
